GDH/6PGL endoplasmic bifunctional protein (gene H6PD, UniProt O95479, HMDBP00329, locus 1p36); also called 6-phosphogluconolactonase, 6PGL, Glucose 1-dehydrogenase, Hexose-6-phosphate dehydrogenase

Organism: Homo sapiens
EC: 1.1.1.47, 1.1.1.363, 3.1.1.31
Location: Endoplasmic reticulum lumen
General function: Involved in 6-phosphogluconolactonase activity
Specific function: Oxidizes glucose-6-phosphate and glucose, as well as other hexose-6-phosphates.
Domains: G6PD_C (PF02781), G6PD_N (PF00479)

Reactions
D-Glucose + NAD(P)(+) = Gluconolactone + NAD(P)H (experimental data)
6-phospho-D-glucono-1,5-lactone + Water = 6-Phosphogluconic acid (experimental data)
6-Phosphonoglucono-D-lactone + Water = 6-Phosphogluconic acid (experimental data; R02035)
reaction R02736 (experimental data)

Pathways
Pentose phosphate pathway (map00030)

Associated metabolites
D-Glucose; Gluconolactone; NAD; 6-Phosphonoglucono-D-lactone; NADP; NADPH; Magnesium; 6-Phosphogluconic acid; NADH; Water; Glucose 6-phosphate; beta-D-Glucose 6-phosphate; Hydrogen Ion

Gene Ontology
Biological process: pentose-phosphate shunt
Cellular component: endoplasmic reticulum lumen
Function: hydrolase activity, acting on ester bonds; binding; nucleotide binding; catalytic activity; hydrolase activity; oxidoreductase activity; carboxylesterase activity; nadp or nadph binding; oxidoreductase activity, acting on ch-oh group of donors; 6-phosphogluconolactonase activity; oxidoreductase activity, acting on the ch-oh group of donors, nad or nadp as acceptor; glucose-6-phosphate dehydrogenase activity
Molecular function: NADP binding; 6-phosphogluconolactonase activity; glucose-6-phosphate dehydrogenase activity; glucose 1-dehydrogenase [NAD(P)] activity
Process: metabolic process; primary metabolic process; carbohydrate metabolic process; small molecule metabolic process; alcohol metabolic process; monosaccharide metabolic process; hexose metabolic process; glucose metabolic process; oxidation reduction; glucose catabolic process; pentose-phosphate shunt

References
PMID 19159218, PMID 15489334, PMID 16710414, PMID 17974005, PMID 17053785, PMID 10349511, PMID 12858176